A KEGG ortholog group

Pathways:
Circadian rhythm - plant (map04712)

The ortholog described above: pseudo-response regulator 9
KEGG ortholog K12128
Symbol: PRR9

Genes in model organisms:
Arabidopsis thaliana (thale cress): PRR9

References:
Matsushika A et al. Circadian waves of expression of the APRR1/TOC1 family of pseudo-response regulators in Arabidopsis thaliana: insight into the plant circadian clock. Plant Cell Physiol 41:1002-12 (2000) doi:10.1093/pcp/pcd043
Wang Y et al. LIGHT-REGULATED WD1 and PSEUDO-RESPONSE REGULATOR9 form a positive feedback regulatory loop in the Arabidopsis circadian clock. Plant Cell 23:486-98 (2011) doi:10.1105/tpc.110.081661
